Relations of Homo sapiens ALG3 in Comparative Toxicogenomics Database, through Pathway Commons
Pathway Commons computed the links between genes from records about chemicals. Many just mean that two genes share a chemical or a treatment in the cited papers.

ALG3 has its expression controlled by INS [PMID 28628672]; PPARA [PMID 19710929]; TP53 [PMID 15016801].
ALG3 is affected by 17beta-estradiol [PMID 23019147]; 3-isobutyl-1-methyl-7H-xanthine [PMID 28628672]; 5-fluorouracil; FR900359 [PMID 37730182]; Mercury [PMID 16823088]; N(alpha)-methyl-L-tryptophan [PMID 31054353]; Resveratrol [PMID 23557933]; Selenium [PMID 19244175]; Vitamin E [PMID 19244175]; bisphenol A [PMID 25047013, 26512966, 32156529]; bisphenol F [PMID 28628672]; cadmium atom [PMID 35301059]; cisplatin [PMID 27594783]; dexamethasone [PMID 28628672]; indometacin [PMID 28628672]; ivermectin [PMID 32959892]; paracetamol [PMID 26690555]; pirinixic acid [PMID 19710929]; ribonucleotide.